Reaction: indolin-2-one (MNXM1049) + NADH (MNXM10) + H(+) (MNXM1) + O2 (MNXM735438) = 3-hydroxyindolin-2-one (MNXM1367396) + NAD(+) (MNXM8) + H2O (WATER)
Mass and charge balanced.
Compounds:
- indolin-2-one (MNXM1049; chebi:31697), C8H7NO, charge 0, SMILES O=C1CC2=C(C=CC=C2)N1
- NADH (MNXM10; chebi:57945), C21H27N7O14P2, charge -2, SMILES NC(=O)C1=CN([C@@H]2O[C@H](COP(=O)([O-])OP(=O)([O-])OC[C@H]3O[C@@H](N4C=NC5=C4N=CN=C5N)[C@H](O)[C@@H]3O)[C@@H](O)[C@H]2O)C=CC1
- H(+) (MNXM1; mnx:PROTON), H, charge 1, SMILES [H+]
- O2 (MNXM735438; chebi:15379), O2, charge 0, SMILES O=O
- 3-hydroxyindolin-2-one (MNXM1367396; chebi:28536), C8H7NO2, charge 0, SMILES O=C1NC2=C(C=CC=C2)C1O
- NAD(+) (MNXM8; chebi:57540), C21H26N7O14P2, charge -1, SMILES NC(=O)C1=CC=C[N+]([C@@H]2O[C@H](COP(=O)([O-])OP(=O)([O-])OC[C@H]3O[C@@H](N4C=NC5=C4N=CN=C5N)[C@H](O)[C@@H]3O)[C@@H](O)[C@H]2O)=C1
- H2O (WATER; mnx:WATER), H2O, charge 0, SMILES [H]O[H]

The same reaction in each source database:
- ModelSEED: NADH + O2 + H+ + Indolin-2-one = H2O + NAD + Dioxindole

Names: indolin-2-one monooxygenase; RXN-6682.c.metaexp.NAD_NADH
EC numbers: 1.14.13.138 (Transferred entry: 1.14.14.157)
Source identifiers: ModelSEED rxn37272
MetaNetX MNXR182259
